Clavamycin D
KEGG compound C17364

Properties
* Formula: C13H21N3O6
* Exact mass: 315.1430
* Mol weight: 315.32

Cross-references
* CAS: 103059-95-6
* PubChem: 96023717
* ChEBI: 81033
* KNApSAcK: C00017764
* J-GLOBAL: J41.470K
